A KEGG ortholog group

[Functional classification]
  KEGG Orthology (KO) > Brite Hierarchies > Protein families: genetic information processing > Membrane trafficking
  Membrane trafficking > Endocytosis > Clathrin-mediated endocytosis > GPCR adaptor proteins

Name of this ortholog: arrestin-related trafficking adapter 2/8
KEGG ortholog K20060
Symbol: ECM21, CSR2, ART2_8

[Genes in model organisms]
  Saccharomyces cerevisiae (budding yeast): ECM21, CSR2

[References]
  Lin CH et al. Arrestin-related ubiquitin-ligase adaptors regulate endocytosis and protein turnover at the cell surface. Cell 135:714-25 (2008) doi:10.1016/j.cell.2008.09.025
  Kee Y et al. The deubiquitinating enzyme Ubp2 modulates Rsp5-dependent Lys63-linked polyubiquitin conjugates in Saccharomyces cerevisiae. J Biol Chem 281:36724-31 (2006) doi:10.1074/jbc.M608756200
